Reaction: a C21-steroid (MNXM726052) + a reduced flavin (MNXM728238) + O2 (MNXM735438) = a 21-hydroxy-C21-steroid (MNXM726284) + an oxidized flavin (MNXM729100) + H2O (WATER)
Not balanced or not checked.
Compounds:
- a C21-steroid (MNXM726052; metacycM:C21-Steroids), C21H33O*, charge 0, SMILES [*]C1CCC2(C)C(CCC3C2CCC2(C)C(C(C)=O)CCC32)C1
- a reduced flavin (MNXM728238; chebi:62787), C12H11N4O2*, charge 0, SMILES [*]N1C2=CC(C)=C(C)C=C2NC2=C1NC(=O)NC2=O
- O2 (MNXM735438; chebi:15379), O2, charge 0, SMILES O=O
- a 21-hydroxy-C21-steroid (MNXM726284; metacycM:21-Hydroxysteroids), C21H33O2*, charge 0, SMILES [*]C1CCC2(C)C(CCC3C2CCC2(C)C(C(=O)CO)CCC32)C1
- an oxidized flavin (MNXM729100; chebi:60531), C12H8N4O2*, charge -1, SMILES [*]N1C2=CC(C)=C(C)C=C2N=C2C(=O)[N-]C(=O)N=C21
- H2O (WATER; mnx:WATER), H2O, charge 0, SMILES [H]O[H]

The same reaction in each source database:
- MetaCyc: a C21-steroid + dioxygen + a reduced [NADPH-hemoprotein reductase] => a 21-hydroxy-C21-steroid + H2O + an oxidized [NADPH-hemoprotein reductase]

Names: steroid 21-monooxygenase
EC numbers: 1.14.14.16 (steroid 21-monooxygenase)
Source identifiers: MetaCyc STEROID-21-MONOOXYGENASE-RXN
MetaNetX MNXR123889
